Relations of Homo sapiens brexanolone in HumanCyc, through Pathway Commons
Pathway Commons derived these pairs by rule from the database's reactions. Any PMIDs belong to those reactions, and may not test the pair.

brexanolone is used to produce 5alpha-pregnane-3,20-dione [PMID 11294878, 12416991].